L-arginine degradation (Stickland reaction) (MetaCyc pathway)

20 reactions in ModelSEED biochemistry, ordered through shared intermediates.

1. ATP + Acetate <=> ADP + Acetylphosphate
  ATP:acetate phosphotransferase, rxn00225; EC 2.7.2.1, 2.7.2.15; dG'0 3.2 +/- 0.4 kcal/mol (openTECR)
2. Phosphate + Acetyl-CoA <=> CoA + Acetylphosphate
  acetyl-CoA:phosphate acetyltransferase, rxn00173; EC 2.3.1.8; dG'0 2.9 +/- 0.2 kcal/mol (openTECR)
3. H2O + L-Arginine => NH3 + Citrulline
  L-Arginine iminohydrolase, rxn00395; EC 3.5.3.6
4. Ornithine + Carbamoylphosphate <=> Phosphate + H+ + Citrulline
  Carbamoyl-phosphate:L-ornithine carbamoyltransferase, rxn01019; EC 2.1.3.3; dG'0 -7.1 +/- 0.0 kcal/mol (openTECR)
5. 2-Oxoglutarate + Ornithine <=> L-Glutamate + L-Glutamate5-semialdehyde
  L-Ornithine:2-oxo-acid aminotransferase, rxn00467; EC 2.6.1.13
6. L-Glutamate5-semialdehyde <=> H2O + H+ + 1-Pyrroline-5-carboxylate
  R03314, rxn02374
7. NADH + 2 H+ + 1-Pyrroline-5-carboxylate => NAD + L-Proline
  L-Proline:NAD+ 5-oxidoreductase, rxn00929; EC 1.5.1.2; dG'0 -5.7 +/- 2.1 kcal/mol (dGPredictor)
8. L-Proline <=> D-Proline
  proline racemase, rxn00933; EC 5.1.1.4
9. D-Proline + Dihydrolipoate => 5-Aminopentanoate + (R)-Lipoic acid
  5-Aminopentanoate:lipoate oxidoreductase (cyclizing), rxn15368; EC 1.21.4.1
10. H+ + 5-Aminopentanoate + Oxidized-PrdC-Proteins <=> D-Proline + Reduced-PrdC-Proteins
  unnamed reaction, rxn46383; EC 1.21.4.1
11. Ornithine <=> D-Ornithine
  ornithine racemase, rxn00472; EC 5.1.1.10, 5.1.1.12, 5.1.1.9; dG'0 -0.2 +/- 1.8 kcal/mol (dGPredictor)
12. D-Ornithine <=> 2,4-Diaminopentanoate
  D-Ornithine 4,5-aminomutase, rxn01780; EC 5.4.3.5; dG'0 0.1 +/- 0.0 kcal/mol (openTECR)
13. H2O + 2,4-Diaminopentanoate + NAD-P-OR-NOP <=> NH3 + H+ + 2-amino-4-ketopentanoate + NADH-P-OR-NOP
  2,4-diaminopentanoic acid C4 dehydrogenase, rxn17740; EC 1.4.1.12
14. CoA + 2-amino-4-ketopentanoate <=> Acetyl-CoA + D-Alanine
  AKPTHIOL-RXN.c, rxn19080; EC 2.3.1.263
15. ATP + Carbamate <=> ADP + Carbamoylphosphate
  ATP:carbamate phosphotransferase, rxn01016; EC 2.7.2.2; dG'0 2.0 +/- 0.3 kcal/mol (openTECR)
16. 2 H+ + Carbamate => CO2 + NH3
  carbamate hydro-lyase, rxn05064; EC 3.5.1.110, 4.2.1.104; dG'0 3.5 +/- 1.0 kcal/mol (Group contribution)
17. NADPH + 2 H+ + 1-Pyrroline-5-carboxylate => NADP + L-Proline
  L-Proline:NADP+ 5-oxidoreductase, rxn00931; EC 1.5.1.2; dG'0 -6.0 +/- 0.0 kcal/mol (openTECR)
18. L-Proline + NAD-P-OR-NOP <=> 2 H+ + 1-Pyrroline-5-carboxylate + NADH-P-OR-NOP
  proline oxidase, rxn20650; EC 1.5.1.2
19. H2O + NADP + 2,4-Diaminopentanoate <=> NADPH + NH3 + H+ + 2-amino-4-ketopentanoate
  2,4-diaminopentanoic acid C4 dehydrogenase, rxn35674; EC 1.4.1.12; dG'0 4.9 +/- 2.1 kcal/mol (dGPredictor)
20. H2O + NAD + 2,4-Diaminopentanoate <=> NADH + NH3 + H+ + 2-amino-4-ketopentanoate
  2,4-diaminopentanoic acid C4 dehydrogenase, rxn35675; EC 1.4.1.12, 1.4.1.26; dG'0 4.8 +/- 0.0 kcal/mol (openTECR)

Classes: L-arginine Degradation; Proteinogenic Amino Acid Degradation; Amino Acid Degradation; Degradation/Utilization/Assimilation

Contains: acetate and ATP formation from acetyl-CoA I; L-arginine degradation V (arginine deiminase pathway); L-citrulline degradation; L-ornithine degradation II (Stickland reaction)